MNXR111834: R08279

Reaction: phosphoramide mustard (MNXM12671) + acrolein (MNXM2345) = Aldophosphamide (MNXM2968)
Mass and charge balanced.

The same reaction in each source database:
- KEGG R08279: Aldophosphamide <=> Phosphoramide mustard + Acrolein
- ModelSEED rxn11807 (R08279): Aldophosphamide = H+ + Propenal + Phosphamide mustard
